Automatic matches of the figure's words to Homo sapiens gene names (unchecked): TH, MAOB, COMT, DBH, SAMD9L, TPH1, MAOA

Caption: Synthesis and degradation of dopamine, norepinephrine, and serotonin. The detailed pathway of the synthesis and degradation of dopamine, norepinepherine (a) and serotonin (b) were shown. The arrows indicate the up- and downregulation of the corresponding mRNA level by the treatment of KXS. TH: tyrosine hydroxylase; AADC: aromatic acid decarboxylase; MAOB: monoamine oxidase B; COMT: catechol-O-methyl-transferase; DOPAC: dihydroxyphenylacetic acid; 3-MT: 3-methoxytyramine; DBH: dopamine β-hydroxylase; DOPEG: dihydroxyphenylglycol; NM: normetanephrine; TPH: tryptophan hydroxylase; 5-HTP: 5-hydroxytryptophan; MAOA: monoamine oxidase A; 5-HIAA: 5-hydroxyindole-3-acetic acid.
Paper: A Standardized Chinese Herbal Decoction, Kai-Xin-San, Restores Decreased Levels of Neurotransmitters and Neurotrophic Factors in the Brain of Chronic Stress-Induced Depressive Rats. Kevin Yue Zhu, et al. Evid Based Complement Alternat Med. 2012;2012:149256. PMC3437946, F8
Pathway figure: Synthesis and degradation of dopamine, norepinephrine, and serotonin
